2,3,5-trichloro-6-phenyl-(1,4)benzoquinone
Mus musculus, Comparative Toxicogenomics Database, MeSH C587734

Interactions in context:
- [2,3,5-trichloro-6-phenyl-(1,4)benzoquinone co-treated with Dietary Fats] results in decreased expression of ABCG1 mRNA (PMID 32434321)
- [2,3,5-trichloro-6-phenyl-(1,4)benzoquinone co-treated with Dietary Fats] results in decreased expression of ABCG1 protein (PMID 32434321)
- [2,3,5-trichloro-6-phenyl-(1,4)benzoquinone co-treated with malondialdehyde-low density lipoprotein, human] results in decreased expression of ABCG1 mRNA (PMID 32434321)
- 2,3,5-trichloro-6-phenyl-(1,4)benzoquinone promotes the reaction [APOE protein affects the susceptibility to Dietary Fats] (PMID 35349355)
- [APOE protein affects the susceptibility to Dietary Fats] which affects the susceptibility to 2,3,5-trichloro-6-phenyl-(1,4)benzoquinone (PMID 35349355)
- [[APOE protein affects the susceptibility to Dietary Fats] which affects the susceptibility to 2,3,5-trichloro-6-phenyl-(1,4)benzoquinone] which affects the expression of IL1B mRNA (PMID 35349355)
- [[APOE protein affects the susceptibility to Dietary Fats] which affects the susceptibility to 2,3,5-trichloro-6-phenyl-(1,4)benzoquinone] which affects the expression of IL6 mRNA (PMID 35349355)
- [[APOE protein affects the susceptibility to Dietary Fats] which affects the susceptibility to 2,3,5-trichloro-6-phenyl-(1,4)benzoquinone] which affects the expression of IL6 protein (PMID 35349355)
- [[APOE protein affects the susceptibility to Dietary Fats] which affects the susceptibility to 2,3,5-trichloro-6-phenyl-(1,4)benzoquinone] which affects the expression of MIR7-1 mRNA (PMID 35349355)
- [[APOE protein affects the susceptibility to Dietary Fats] which affects the susceptibility to 2,3,5-trichloro-6-phenyl-(1,4)benzoquinone] which affects the expression of PPME1 mRNA (PMID 35349355)
- [[APOE protein affects the susceptibility to Dietary Fats] which affects the susceptibility to 2,3,5-trichloro-6-phenyl-(1,4)benzoquinone] which affects the expression of TGFB2 mRNA (PMID 35349355)
- [[APOE protein affects the susceptibility to Dietary Fats] which affects the susceptibility to 2,3,5-trichloro-6-phenyl-(1,4)benzoquinone] which affects the expression of TNF mRNA (PMID 35349355)
- [[APOE protein affects the susceptibility to Dietary Fats] which affects the susceptibility to 2,3,5-trichloro-6-phenyl-(1,4)benzoquinone] which affects the expression of TNF protein (PMID 35349355)
- [[APOE protein affects the susceptibility to Dietary Fats] which affects the susceptibility to 2,3,5-trichloro-6-phenyl-(1,4)benzoquinone] which affects the phosphorylation of CAV1 protein (PMID 35349355)
- [[APOE protein affects the susceptibility to Dietary Fats] which affects the susceptibility to 2,3,5-trichloro-6-phenyl-(1,4)benzoquinone] which affects the phosphorylation of RELA protein (PMID 35349355)
- CAV1 protein affects the reaction [[APOE protein affects the susceptibility to Dietary Fats] which affects the susceptibility to 2,3,5-trichloro-6-phenyl-(1,4)benzoquinone] (PMID 35349355)
- [2,3,5-trichloro-6-phenyl-(1,4)benzoquinone co-treated with malondialdehyde-low density lipoprotein, human] results in increased expression of ATF4 mRNA (PMID 32434321)
- [2,3,5-trichloro-6-phenyl-(1,4)benzoquinone co-treated with malondialdehyde-low density lipoprotein, human] results in increased expression of ATF4 protein (PMID 32434321)
- CD36 protein promotes the reaction [[2,3,5-trichloro-6-phenyl-(1,4)benzoquinone co-treated with malondialdehyde-low density lipoprotein, human] results in increased expression of ATF4 mRNA] (PMID 32434321)
- CD36 protein promotes the reaction [[2,3,5-trichloro-6-phenyl-(1,4)benzoquinone co-treated with malondialdehyde-low density lipoprotein, human] results in increased expression of ATF4 protein] (PMID 32434321)
- [2,3,5-trichloro-6-phenyl-(1,4)benzoquinone co-treated with malondialdehyde-low density lipoprotein, human] results in increased expression of ATF6 mRNA (PMID 32434321)
- [2,3,5-trichloro-6-phenyl-(1,4)benzoquinone co-treated with malondialdehyde-low density lipoprotein, human] results in increased expression of ATF6 protein (PMID 32434321)
- 2,3,5-trichloro-6-phenyl-(1,4)benzoquinone promotes the reaction [malondialdehyde-low density lipoprotein, human results in increased expression of ATF6 mRNA] (PMID 32434321)
- 2,3,5-trichloro-6-phenyl-(1,4)benzoquinone promotes the reaction [malondialdehyde-low density lipoprotein, human results in increased expression of ATF6 protein] (PMID 32434321)
- CD36 protein promotes the reaction [[2,3,5-trichloro-6-phenyl-(1,4)benzoquinone co-treated with malondialdehyde-low density lipoprotein, human] results in increased expression of ATF6 mRNA] (PMID 32434321)
- CD36 protein promotes the reaction [[2,3,5-trichloro-6-phenyl-(1,4)benzoquinone co-treated with malondialdehyde-low density lipoprotein, human] results in increased expression of ATF6 protein] (PMID 32434321)
- [2,3,5-trichloro-6-phenyl-(1,4)benzoquinone co-treated with malondialdehyde-low density lipoprotein, human] results in increased expression of CASP12 mRNA (PMID 32434321)
- [2,3,5-trichloro-6-phenyl-(1,4)benzoquinone co-treated with malondialdehyde-low density lipoprotein, human] results in increased expression of CASP12 protein (PMID 32434321)
- CD36 protein promotes the reaction [[2,3,5-trichloro-6-phenyl-(1,4)benzoquinone co-treated with malondialdehyde-low density lipoprotein, human] results in increased expression of CASP12 mRNA] (PMID 32434321)
- CD36 protein promotes the reaction [[2,3,5-trichloro-6-phenyl-(1,4)benzoquinone co-treated with malondialdehyde-low density lipoprotein, human] results in increased expression of CASP12 protein] (PMID 32434321)
- [2,3,5-trichloro-6-phenyl-(1,4)benzoquinone co-treated with Dietary Fats] results in increased expression of CD36 mRNA (PMID 32434321)
- [2,3,5-trichloro-6-phenyl-(1,4)benzoquinone co-treated with Dietary Fats] results in increased expression of CD36 protein (PMID 32434321)
- [2,3,5-trichloro-6-phenyl-(1,4)benzoquinone co-treated with malondialdehyde-low density lipoprotein, human] results in increased expression of CD36 mRNA (PMID 32434321)
- [2,3,5-trichloro-6-phenyl-(1,4)benzoquinone co-treated with malondialdehyde-low density lipoprotein, human] results in increased expression of CD36 protein (PMID 32434321)
- 4-phenylbutyric acid promotes the reaction [[2,3,5-trichloro-6-phenyl-(1,4)benzoquinone co-treated with malondialdehyde-low density lipoprotein, human] results in increased expression of CD36 mRNA] (PMID 32434321)
- CD36 protein promotes the reaction [[2,3,5-trichloro-6-phenyl-(1,4)benzoquinone co-treated with malondialdehyde-low density lipoprotein, human] results in increased expression of DDIT3 mRNA] (PMID 32434321)
- CD36 protein promotes the reaction [[2,3,5-trichloro-6-phenyl-(1,4)benzoquinone co-treated with malondialdehyde-low density lipoprotein, human] results in increased expression of DDIT3 protein] (PMID 32434321)
- CD36 protein promotes the reaction [[2,3,5-trichloro-6-phenyl-(1,4)benzoquinone co-treated with malondialdehyde-low density lipoprotein, human] results in increased expression of HSPA5 mRNA] (PMID 32434321)
- CD36 protein promotes the reaction [[2,3,5-trichloro-6-phenyl-(1,4)benzoquinone co-treated with malondialdehyde-low density lipoprotein, human] results in increased expression of HSPA5 protein] (PMID 32434321)
- CD36 protein promotes the reaction [[2,3,5-trichloro-6-phenyl-(1,4)benzoquinone co-treated with malondialdehyde-low density lipoprotein, human] results in increased expression of IL1B protein] (PMID 32434321)
- CD36 protein promotes the reaction [[2,3,5-trichloro-6-phenyl-(1,4)benzoquinone co-treated with malondialdehyde-low density lipoprotein, human] results in increased expression of IL6 protein] (PMID 32434321)
- CD36 protein promotes the reaction [[2,3,5-trichloro-6-phenyl-(1,4)benzoquinone co-treated with malondialdehyde-low density lipoprotein, human] results in increased expression of TNF protein] (PMID 32434321)
- CD36 protein promotes the reaction [[2,3,5-trichloro-6-phenyl-(1,4)benzoquinone co-treated with malondialdehyde-low density lipoprotein, human] results in increased expression of XBP1 mRNA] (PMID 32434321)
- CD36 protein promotes the reaction [[2,3,5-trichloro-6-phenyl-(1,4)benzoquinone co-treated with malondialdehyde-low density lipoprotein, human] results in increased phosphorylation of EIF2AK3 protein] (PMID 32434321)
- CD36 protein promotes the reaction [[2,3,5-trichloro-6-phenyl-(1,4)benzoquinone co-treated with malondialdehyde-low density lipoprotein, human] results in increased phosphorylation of EIF2S1 protein] (PMID 32434321)
- CD36 protein promotes the reaction [[2,3,5-trichloro-6-phenyl-(1,4)benzoquinone co-treated with malondialdehyde-low density lipoprotein, human] results in increased phosphorylation of ERN1 protein] (PMID 32434321)
- [2,3,5-trichloro-6-phenyl-(1,4)benzoquinone co-treated with malondialdehyde-low density lipoprotein, human] results in increased expression of DDIT3 mRNA (PMID 32434321)
- [2,3,5-trichloro-6-phenyl-(1,4)benzoquinone co-treated with malondialdehyde-low density lipoprotein, human] results in increased expression of DDIT3 protein (PMID 32434321)
- [2,3,5-trichloro-6-phenyl-(1,4)benzoquinone co-treated with malondialdehyde-low density lipoprotein, human] results in increased phosphorylation of EIF2AK3 protein (PMID 32434321)
- [2,3,5-trichloro-6-phenyl-(1,4)benzoquinone co-treated with malondialdehyde-low density lipoprotein, human] results in increased phosphorylation of EIF2S1 protein (PMID 32434321)
- [2,3,5-trichloro-6-phenyl-(1,4)benzoquinone co-treated with malondialdehyde-low density lipoprotein, human] results in increased phosphorylation of ERN1 protein (PMID 32434321)
- [2,3,5-trichloro-6-phenyl-(1,4)benzoquinone co-treated with malondialdehyde-low density lipoprotein, human] results in increased expression of HSPA5 mRNA (PMID 32434321)
- [2,3,5-trichloro-6-phenyl-(1,4)benzoquinone co-treated with malondialdehyde-low density lipoprotein, human] results in increased expression of HSPA5 protein (PMID 32434321)
- 4-phenylbutyric acid inhibits the reaction [[2,3,5-trichloro-6-phenyl-(1,4)benzoquinone co-treated with malondialdehyde-low density lipoprotein, human] results in increased expression of HSPA5 mRNA] (PMID 32434321)
- [2,3,5-trichloro-6-phenyl-(1,4)benzoquinone co-treated with Dietary Fats] results in increased expression of IL1B mRNA (PMID 32434321)
- [2,3,5-trichloro-6-phenyl-(1,4)benzoquinone co-treated with Dietary Fats] results in increased expression of IL1B protein (PMID 32434321)
- [2,3,5-trichloro-6-phenyl-(1,4)benzoquinone co-treated with malondialdehyde-low density lipoprotein, human] results in increased expression of IL1B protein (PMID 32434321)
- [2,3,5-trichloro-6-phenyl-(1,4)benzoquinone co-treated with Dietary Fats] results in increased expression of IL6 mRNA (PMID 32434321)
- [2,3,5-trichloro-6-phenyl-(1,4)benzoquinone co-treated with Dietary Fats] results in increased expression of IL6 protein (PMID 32434321)
- [2,3,5-trichloro-6-phenyl-(1,4)benzoquinone co-treated with malondialdehyde-low density lipoprotein, human] results in increased expression of IL6 protein (PMID 32434321)
- [2,3,5-trichloro-6-phenyl-(1,4)benzoquinone co-treated with Dietary Fats] results in increased expression of TNF mRNA (PMID 32434321)
- [2,3,5-trichloro-6-phenyl-(1,4)benzoquinone co-treated with Dietary Fats] results in increased expression of TNF protein (PMID 32434321)
- [2,3,5-trichloro-6-phenyl-(1,4)benzoquinone co-treated with malondialdehyde-low density lipoprotein, human] results in increased expression of TNF protein (PMID 32434321)
- [2,3,5-trichloro-6-phenyl-(1,4)benzoquinone co-treated with malondialdehyde-low density lipoprotein, human] results in increased expression of XBP1 mRNA (PMID 32434321)
- 2,3,5-trichloro-6-phenyl-(1,4)benzoquinone promotes the reaction [malondialdehyde-low density lipoprotein, human results in increased expression of XBP1 mRNA] (PMID 32434321)

Effects on cell and tissue processes:
- 2,3,5-trichloro-6-phenyl-(1,4)benzoquinone promotes the reaction [[APOE protein affects the susceptibility to Dietary Fats] which affects apoptotic process], in Aorta (PMID 35349355)
- 2,3,5-trichloro-6-phenyl-(1,4)benzoquinone promotes the reaction [malondialdehyde-low density lipoprotein, human results in decreased cholesterol homeostasis], in RAW 264.7 Cells (PMID 32434321)
- 2,3,5-trichloro-6-phenyl-(1,4)benzoquinone promotes the reaction [[malondialdehyde-low density lipoprotein, human results in decreased cholesterol homeostasis] which results in increased abundance of Cholesterol], in RAW 264.7 Cells (PMID 32434321)
- CD36 protein promotes the reaction [2,3,5-trichloro-6-phenyl-(1,4)benzoquinone promotes the reaction [malondialdehyde-low density lipoprotein, human results in decreased cholesterol homeostasis]], in RAW 264.7 Cells (PMID 32434321)
- CD36 protein promotes the reaction [2,3,5-trichloro-6-phenyl-(1,4)benzoquinone promotes the reaction [[malondialdehyde-low density lipoprotein, human results in decreased cholesterol homeostasis] which results in increased abundance of Cholesterol]], in RAW 264.7 Cells (PMID 32434321)
- 2,3,5-trichloro-6-phenyl-(1,4)benzoquinone promotes the reaction [[APOE protein affects the susceptibility to Dietary Fats] which affects cholesterol metabolic process], in Aorta (PMID 35349355)
- [2,3,5-trichloro-6-phenyl-(1,4)benzoquinone promotes the reaction [[APOE protein affects the susceptibility to Dietary Fats] which affects cholesterol metabolic process]] which affects the abundance of Cholesterol, in Aorta (PMID 35349355)
- [2,3,5-trichloro-6-phenyl-(1,4)benzoquinone promotes the reaction [[APOE protein affects the susceptibility to Dietary Fats] which affects cholesterol metabolic process]] which affects the abundance of Cholesterol, LDL, in Aorta (PMID 35349355)
- CAV1 protein affects the reaction [[2,3,5-trichloro-6-phenyl-(1,4)benzoquinone promotes the reaction [[APOE protein affects the susceptibility to Dietary Fats] which affects cholesterol metabolic process]] which affects the abundance of Cholesterol], in Aorta (PMID 35349355)
- CAV1 protein affects the reaction [[2,3,5-trichloro-6-phenyl-(1,4)benzoquinone promotes the reaction [[APOE protein affects the susceptibility to Dietary Fats] which affects cholesterol metabolic process]] which affects the abundance of Cholesterol, LDL], in Aorta (PMID 35349355)
- 2,3,5-trichloro-6-phenyl-(1,4)benzoquinone promotes the reaction [[APOE protein affects the susceptibility to Dietary Fats] which affects lipid droplet formation], in Aorta (PMID 35349355)
- 2,3,5-trichloro-6-phenyl-(1,4)benzoquinone promotes the reaction [malondialdehyde-low density lipoprotein, human results in increased lipid oxidation], in RAW 264.7 Cells (PMID 32434321)
- 2,3,5-trichloro-6-phenyl-(1,4)benzoquinone promotes the reaction [[malondialdehyde-low density lipoprotein, human results in increased lipid oxidation] which results in increased abundance of Malondialdehyde], in RAW 264.7 Cells (PMID 32434321)
- CD36 protein promotes the reaction [2,3,5-trichloro-6-phenyl-(1,4)benzoquinone promotes the reaction [malondialdehyde-low density lipoprotein, human results in increased lipid oxidation]], in RAW 264.7 Cells (PMID 32434321)
- CD36 protein promotes the reaction [2,3,5-trichloro-6-phenyl-(1,4)benzoquinone promotes the reaction [[malondialdehyde-low density lipoprotein, human results in increased lipid oxidation] which results in increased abundance of Malondialdehyde]], in RAW 264.7 Cells (PMID 32434321)
- 2,3,5-trichloro-6-phenyl-(1,4)benzoquinone promotes the reaction [[APOE protein affects the susceptibility to Dietary Fats] which affects macrophage migration], in Aorta (PMID 35349355)
- CAV1 protein affects the reaction [2,3,5-trichloro-6-phenyl-(1,4)benzoquinone promotes the reaction [[APOE protein affects the susceptibility to Dietary Fats] which affects macrophage migration]], in Aorta (PMID 35349355)
- [2,3,5-trichloro-6-phenyl-(1,4)benzoquinone co-treated with malondialdehyde-low density lipoprotein, human] results in increased negative regulation of mitochondrial membrane potential, in RAW 264.7 Cells (PMID 32434321)
- CD36 protein promotes the reaction [[2,3,5-trichloro-6-phenyl-(1,4)benzoquinone co-treated with malondialdehyde-low density lipoprotein, human] results in increased negative regulation of mitochondrial membrane potential], in RAW 264.7 Cells (PMID 32434321)
- 2,3,5-trichloro-6-phenyl-(1,4)benzoquinone promotes the reaction [malondialdehyde-low density lipoprotein, human results in increased positive regulation of cytolysis], in RAW 264.7 Cells (PMID 32434321)
- CD36 protein promotes the reaction [2,3,5-trichloro-6-phenyl-(1,4)benzoquinone promotes the reaction [malondialdehyde-low density lipoprotein, human results in increased positive regulation of cytolysis]], in RAW 264.7 Cells (PMID 32434321)
- 2,3,5-trichloro-6-phenyl-(1,4)benzoquinone promotes the reaction [malondialdehyde-low density lipoprotein, human results in decreased triglyceride homeostasis], in RAW 264.7 Cells (PMID 32434321)
- 2,3,5-trichloro-6-phenyl-(1,4)benzoquinone promotes the reaction [[malondialdehyde-low density lipoprotein, human results in decreased triglyceride homeostasis] which results in increased abundance of Triglycerides], in RAW 264.7 Cells (PMID 32434321)
- CD36 protein promotes the reaction [2,3,5-trichloro-6-phenyl-(1,4)benzoquinone promotes the reaction [malondialdehyde-low density lipoprotein, human results in decreased triglyceride homeostasis]], in RAW 264.7 Cells (PMID 32434321)
- CD36 protein promotes the reaction [2,3,5-trichloro-6-phenyl-(1,4)benzoquinone promotes the reaction [[malondialdehyde-low density lipoprotein, human results in decreased triglyceride homeostasis] which results in increased abundance of Triglycerides]], in RAW 264.7 Cells (PMID 32434321)
